Relations of Homo sapiens PIGV in Recon X, through Pathway Commons
Pathway Commons derived these pairs by rule from the database's reactions. Any PMIDs belong to those reactions, and may not test the pair.

PIGV catalyses a step that follows the step catalysed by PIGM [PMID 11226175, 15623507, 15635094]; PIGN [PMID 10574991, 15623507]; PIGX [PMID 11226175, 15623507, 15635094].
PIGV catalyses a step that precedes the step catalysed by ALG10 [PMID 15623507]; PIGB [PMID 8861954, 15623507, 15720390]; PIGN [PMID 10574991, 15623507].
PIGV controls consumption of dolichyl D-mannosyl phosphate [PMID 15623507].
PIGV controls production of dolichyl phosphate(2-) [PMID 15623507, 15720390].